Organism: Homo sapiens

Regulation collected from pathway and interaction resources:
1. STUB1 (E3 ubiquitin-protein ligase CHIP) inhibits [this gene product] [BioGRID, DIP, HINT, HPRD, IntAct, Lit-BM-17, SIGNOR, SPIKE; PMID 26232501, 27283392, 27709416, 25684577, 10330192, 11557750, 15198682, 16275660, 16293251, 16554822, 18988734, 20618441, 21454478, 21911421, 23865999, 25258038, 26010904, 28396517, 29317501, 29568061, 33961781, 35107860, 35148989, 35398354, 11146634, 15215316, 15538384, 16207813, 17178836, 23990462, 25036637, 11676916, 16169850, 16189514]
2. BAG1 (BAG family molecular chaperone regulator 1) inhibits (majority of sources) or activates [this gene product] [BioGRID, HINT, HPRD, InnateDB, IntAct, Lit-BM-17, SIGNOR, SPIKE, Wang; PMID 11222862, 11741305, 12297498, 14978028, 11707401, 12874020, 17954934, 19256508, 19800331, 20675402, 21526763, 25535373, 26871637, 27708405, 9305631, 9774640, 9873016, 25416956, 10671488, 11676916, 27474739, 16189514]
3. BAG3 (BAG family molecular chaperone regulator 3) activates [this gene product] [HINT, HPRD, Lit-BM-17, SIGNOR, SPIKE; PMID 21233200, 26496610, 29568061, 30559338, 33961781, 9873016, 21423662, 23824909, 25036637, 27474740, 16189514]
4. TP53 (Cellular tumor antigen p53) inhibits [this gene product] [BioGRID, HINT, SPIKE; PMID 31027880, 11297531, 11707401, 9235949, 18431400]
5. GAK (Cyclin-G-associated kinase) acts on [this gene product] [HINT, HPRD, IntAct, PhosphoPoint, SPIKE; PMID 24510904, 33961781, 10625686, 16189514]
6. ESR1 (Estrogen receptor) activates [this gene product] [HINT, SPIKE; PMID 21182205, 9774640, 11085516]
7. IKBKE (Inhibitor of nuclear factor kappa-B kinase subunit epsilon) acts on [this gene product] [HINT, PhosphoPoint, SPIKE; PMID 14743216, 33961781, 17145710]
8. IKBKB (Inhibitor of nuclear factor kappa-B kinase subunit beta) acts on [this gene product] [PhosphoPoint, SPIKE; PMID 14743216, 17145710]
9. MAP3K1 (Mitogen-activated protein kinase kinase kinase 1) acts on [this gene product] [PhosphoPoint, SPIKE; PMID 14743216, 17145710]
10. MAP3K14 (Mitogen-activated protein kinase kinase kinase 14) acts on [this gene product] [PhosphoPoint, SPIKE; PMID 14743216, 17145710]
11. MAP3K3 (Mitogen-activated protein kinase kinase kinase 3) acts on [this gene product] [PhosphoPoint, SPIKE; PMID 14743216, 17145710]
12. MAP3K7 (Mitogen-activated protein kinase kinase kinase 7) acts on [this gene product] [PhosphoPoint, SPIKE; PMID 14743216, 17145710]
13. RIPK1 (Receptor-interacting serine/threonine-protein kinase 1) acts on [this gene product] [PhosphoPoint, SPIKE; PMID 14743216, 17145710]
14. RIPK2 (Receptor-interacting serine/threonine-protein kinase 2) acts on [this gene product] [PhosphoPoint, SPIKE; PMID 14743216, 17145710]
15. TBK1 (Serine/threonine-protein kinase TBK1) acts on [this gene product] [PhosphoPoint, SPIKE; PMID 14743216, 17145710]
16. ATM (Serine-protein kinase ATM) acts on [this gene product] [SPIKE; PMID 17525332]
17. ATR (Serine/threonine-protein kinase ATR) acts on [this gene product] [SPIKE; PMID 17478428]
18. DNAJB12 (DnaJ homolog subfamily B member 12) activates [this gene product] [SIGNOR; PMID 21148293]
19. DNAJC6 (Auxilin) activates [this gene product] [SIGNOR; PMID 24789820]
20. GRPEL1 (GrpE protein homolog 1, mitochondrial) inhibits [this gene product] [SIGNOR; PMID 11311562]
21. JAK2 (Tyrosine-protein kinase JAK2) acts on [this gene product] [HPRD, PhosphoPoint; PMID 11679576]
22. MAP3K8 (Mitogen-activated protein kinase kinase kinase 8) acts on [this gene product] [PhosphoPoint, SPIKE; PMID 17145710]
23. RAF1 (RAF proto-oncogene serine/threonine-protein kinase) acts on [this gene product] [HPRD, PhosphoPoint; PMID 16093354]
24. RIPK3 (Receptor-interacting serine/threonine-protein kinase 3) acts on [this gene product] [PhosphoPoint, SPIKE; PMID 14743216]
25. Signalling regulators without a cited paper, each activates [this gene product]: DNAJA2, MYB, YES1 [Wang]
26. MYC (Myc proto-oncogene protein) induces transcription of [this gene product] [DoRothEA-A, HTRI, HTRIdb, JASPAR, RegNetwork, TFactS, TRED, DoRothEA confidence A; PMID 11983916, 12695333]
27. FOXP3 (Forkhead box protein P3) regulates transcription of [this gene product] [HTRIdb; PMID 20554955]
28. KLF4 (Krueppel-like factor 4) induces transcription of [this gene product] [ExTRI, NTNU.Curated, SIGNOR, TRRUST, DoRothEA confidence D; PMID 18379898]
29. Transcription factors without a cited paper, each regulates transcription of [this gene product]: HSF1 [ENCODE-proximal, HOCOMOCO, JASPAR, KEGG, DoRothEA confidence C]
30. Small molecules without a cited paper, each acts on [this gene product]: 444795, 5743 [CancerDrugsDB]
31. Binding partners, no direction known: ABI1 [HPRD, SPIKE; PMID 15048123]; ACTB [HINT, Lit-BM-17, SPIKE; PMID 15047060, 19338310, 17145710]; APP [BioGRID, HINT, InnateDB, IntAct, SPIKE; PMID 21150129, 9920821, 16049941, 32814053, 17145710]; BAG2 [HINT, HPRD, IntAct, Lit-BM-17; PMID 29568061, 33961781, 9873016, 22365833, 30021884, 16207813, 18457437, 25036637]; BAG4 [HINT, HuRI, IntAct; PMID 11909948, 29568061, 32296183]; CAPZB [HINT, Lit-BM-17; PMID 20884878, 35271311]; CCAR2 [HINT, Lit-BM-17; PMID 33961781, 22365833, 26186194]; CCT3 [HPRD, SPIKE; PMID 10635329, 16189514]; CD40 [HPRD, InnateDB; PMID 12356871]; CITED1 [CancerCellMap, Cui2007, HPRD, NetPath, Wang; PMID 10722728]; CLTA [BioGRID, HINT, HPRD, SPIKE; PMID 1975516, 29568061, 35271311, 16189514]; COL7A1 [HPRD, SPIKE; PMID 16169070]; CXCR4 [HPRD, InnateDB; PMID 16365278]; CYCS [HPRD, SPIKE; PMID 8663341, 16713569]; DNAJA1 [HINT, HPRD, SPIKE; PMID 10075921, 35271311, 16225871, 16189514]; DNAJA3 [HPRD, SPIKE; PMID 11679576, 14993262, 16713569]; DNAJB1 [HINT, SPIKE; PMID 10075921, 11093761, 20809635, 35271311, 16189514]; DNAJB6 [HINT, Lit-BM-17, SPIKE; PMID 10954706, 35271311, 25036637]; DPP3 [HPRD, SPIKE; PMID 16169070]; EGFR [HINT, IntAct, Lit-BM-17, SPIKE; PMID 15657067, 20029029, 24658140, 25402006, 31980649, 12471035, 23956138, 24189400, 17145710]; ERH [HPRD, SPIKE; PMID 16169070]; FANCC [HINT, Lit-BM-17; PMID 11500375, 14499622]; FBP1 [HPRD, SPIKE; PMID 16169070]; GCH1 [HPRD, SPIKE; PMID 16696853, 17145710]; GOT2 [BioGRID, HPRD, SPIKE; PMID 7559589, 16189514]; HDAC3 [HPRD, SPIKE; PMID 12502735, 16189514]; HSF1 [BioGRID, HINT, HPRD, SPIKE; PMID 7639722, 16293251, 33961781, 16189514]; HSP90AA1 [HINT, HPRD, SPIKE; PMID 21360678, 22504172, 9269769, 16189514]; HSPA1A [HPRD, NetPath; PMID 11741305, 9305631, 15640154, 17233114]; HSPA4 [HINT, IntAct; PMID 22990239, 29568061, 33961781, 35271311, 30021884]
32. Binding partners, no direction known: [this gene product] [HINT, HPRD, NetPath; PMID 25433210, 27708405, 29300467, 29568061, 33295873, 11679576, 14993262, 7578144, 10198213, 15640154, 16196101, 17233114]; HSPBP1 [HINT, HPRD, IntAct, Lit-BM-17, SPIKE; PMID 29568061, 33961781, 35271311, 19659607, 9830037, 16169070, 16189514, 25416956, 15215316, 25036637, 26186194]; HSPH1 [HINT, HPRD, SPIKE; PMID 29568061, 35271311, 9675148, 16189514]; JUN [HINT, Lit-BM-17; PMID 20195357, 25609649]; LRRK2 [HINT, IntAct; PMID 17400507, 23455607, 24510904, 29519959]; MAPT [HINT, HPRD, IntAct; PMID 18500754, 29764935, 33961781, 14612456]; METTL21A [BioGRID, HINT; PMID 26115316, 23349634, 33961781]; NOA1 [HPRD, SPIKE; PMID 16169070, 17145710]; PHC1 [HPRD, SPIKE; PMID 16169070]; REL [HPRD, SPIKE; PMID 2155506, 17145710]; RGS2 [HPRD, Lit-BM-17, SPIKE; PMID 16169070, 21900206]; SF3A2 [IntAct, SPIKE; PMID 17332742]; SGTA [HINT, Lit-BM-17; PMID 10567422, 35271311, 16777091, 21988832, 23246001]; SNCA [BioGRID, HINT; PMID 22843682, 21832061, 22776201]; ST13 [BioGRID, HINT; PMID 11687574, 11093761]; STIP1 [HINT, LMPID, Lit-BM-17; PMID 10567422, 11093761, 19586912, 35271311, 9774640, 11877417]; STMN1 [BioGRID, HINT, HPRD, SPIKE; PMID 10197448, 29568061, 16713569]; TAB1 [IntAct, SPIKE; PMID 14743216, 17145710]; TADA3 [HPRD, SPIKE; PMID 16169070]; TCAP [HINT, IntAct; PMID 33961781, 23414517]; TM4SF1 [HPRD, SPIKE; PMID 16169070]; TNFRSF1A [HINT, SPIKE; PMID 11909948, 14743216, 16189514]; TRAF6 [NetPath, SPIKE; PMID 16196101, 14743216, 17145710]; TRIM38 [HuRI, IntAct; PMID 25416956, 32296183]; TSSK6 [HPRD, SPIKE; PMID 15870294, 17145710]; UBC [HPRD, SPIKE; PMID 16169070]; YWHAQ [HPRD, InnateDB, SPIKE; PMID 15324660, 21827211]

Intercellular roles and location: extracellular, intracellular, ligand, plasma membrane, receptor
NetPath pathways: Androgen receptor (AR); Receptor activator of nuclear factor kappa-B ligand (RANKL); Thyroid-stimulating hormone (TSH); Transforming growth factor beta (TGF-beta) receptor; Tumor necrosis factor (TNF) alpha

Target: HSPA8
Identifier: P11142
Protein name: Heat shock cognate 71 kDa protein